Relations of Homo sapiens MRPS26 in Comparative Toxicogenomics Database, through Pathway Commons

MRPS26 is affected by 4,4'-sulfonyldiphenol [PMID 34186270]; Copper [PMID 20971185]; Enterolactone [PMID 19167446]; Silver [PMID 26014281]; acrylamide [PMID 32763439]; aflatoxin B1 [PMID 27153756]; atrazine [PMID 22378314]; benzo[a]pyrene [PMID 27901495]; bisphenol A [PMID 34186270]; cobalt dichloride [PMID 19320972]; copper(II) sulfate [PMID 19549813]; coumestrol [PMID 19167446]; dioxygen [PMID 26516004]; disodium selenite [PMID 18175754]; doxorubicin [PMID 29803840]; hydrogen peroxide [PMID 20044591]; leflunomide [PMID 28988120, 29427785]; lipopolysaccharide [PMID 31059760]; paracetamol [PMID 25704631, 31059760]; perfluorooctanoic acid [PMID 26879310]; ribonucleotide; sodium arsenite [PMID 29361514, 34032870]; temozolomide [PMID 31758290]; valproic acid [PMID 25979313].